MNXR207325: reaction in the MetaNetX namespace

Reaction: (S)-carnitine (MNXM1105736) [side 1] + (9Z)-hexadecenoate (MNXM1107900) [side 2] = (S)-carnitine (MNXM1105736) [side 2] + (9Z)-hexadecenoate (MNXM1107900) [side 1]
Mass and charge balanced. Transport between compartments.
Compounds:
- (S)-carnitine (MNXM1105736; chebi:11060), C7H15NO3, charge 0, SMILES C[N+](C)(C)C[C@@H](O)CC(=O)[O-]
- (9Z)-hexadecenoate (MNXM1107900; chebi:32372), C16H29O2, charge -1, SMILES CCCCCC/C=C\CCCCCCCC(=O)[O-]

The same reaction in each source database:
- VMH r2514: L-Carnitine [endoplasmic reticulum] + Hexadecenoate (n-C16:1) [cytosol] => L-Carnitine [cytosol] + Hexadecenoate (n-C16:1) [endoplasmic reticulum]
- VMH r2514e: L-Carnitine [extracellular] + Hexadecenoate (n-C16:1) [cytosol] => L-Carnitine [cytosol] + Hexadecenoate (n-C16:1) [extracellular]
- VMH r2514m: L-Carnitine [mitochondrion] + Hexadecenoate (n-C16:1) [cytosol] => L-Carnitine [cytosol] + Hexadecenoate (n-C16:1) [mitochondrion]
